Target: CTSW
Organism: Homo sapiens
Identifier: P56202
Protein name: Cathepsin W

Regulation collected from pathway and interaction resources:
1. AR (Androgen receptor) regulates transcription of CTSW [HTRIdb; PMID 20610535]

Intercellular roles and location: ecm, intracellular, secreted